Fosamprenavir Predicted Metabolism Pathway (SMP0174534)

Organism: Homo sapiens
Category: Metabolic

Proteins
Cytochrome P450 3A4 (CYP3A4, P08684)

Compounds and other labels in the diagram
Fosamprenavir; Liver

Summary
Metabolites of Fosamprenavir are predicted with biotransformer.

References
PMID 35536252, PMID 11181494, PMID 3460094, PMID 3267210